Organism: Homo sapiens

Complexes listed under this subunit:
ARNTL-EPAS1 complex: [this subunit], EPAS1 [CORUM; PMID 9576906]
ARNTL-NPAS2 complex: [this subunit], NPAS2 [CORUM, hu.MAP2; PMID 9576906]
CLOCK/[this subunit]: [this subunit], CLOCK [CORUM, ComplexPortal, PDB, SIGNOR, SPIKE, hu.MAP2; PMID 23887727, 14755292, 9576906; PDB:4h10]

Subunit: BMAL1